Reaction: 3-Chloro-L-phenylalanine <-> NH3 + 3-Chloro-trans-cinnamate (SABIO-RK)

Petroselinum crispum: phenylalanine ammonia-lyase (EC 4.3.1.24).
  - 3-Chloro-L-phenylalanine => 3-Chloro-trans-cinnamate + NH3; recombinant; pH 8.8, 30 °C; concentration(3-Chloro-L-phenylalanine) 5e-05 to 0.01 M, Km(3-Chloro-L-phenylalanine) 9.4e-05 M